nitrate reduction II (assimilatory)

Organism: Arabidopsis thaliana
Source: AraCyc PMN 17

Reactions in order:
1. H+ + nitrate + NADH => nitrite + H2O + NAD+ (EC 1.7.1.1; NITRATE-REDUCTASE-NADH-RXN)
   no enzyme is linked to this step in the database
2. nitrite + 6 reduced ferredoxin [iron-sulfur] cluster + 8 H+ => ammonium + 2 H2O + 6 oxidized ferredoxin [iron-sulfur] cluster (EC 1.7.7.1; FERREDOXIN--NITRITE-REDUCTASE-RXN)
   enzyme: ferredoxin--nitrite reductase, encoded by AT2G15620

Genes (11): NIR1, NIA2, NIA1, GLN1;5, GS2, GLN1;4, GLN1.3, GSR2, GSR 1, NodGS, FdC1

Identifier: PWY-381
Pathway class: Nitrate Reduction
References: PMID 14209328

Summary:
Supporting evidence for this pathway in Arabidopsis thaliana col: This pathway is on the list of Common Viridiplantae Pathways (CVP) generated for the COMET project, which includes pathways that are thought to be present in all or most Viridiplantae species including algae. All UPP pathways are automatically imported into databases regardless of Pathologic predictions. Summary from MetaCyc: In plants and algae nitrate is an important source of nitrogen. Nitrate assimilation begins with the uptake of nitrate from the soil by the root. Root epidermal and cortical cells are the first to actively transport nitrate into their cytosols. Nitrate then crosses the endodermis of the root and is released into the xylem. After long distance transport up the xylem, nitrate is again actively transported into the cells of the leaf. Once in the cell, nitrate can be stored in the vacuole (due to toxicity) or reduced to nitrite by the enzyme nitrate reductase (NR). Four classes of nitrate reductases are known - a eukaryotic class, and three prokaryotic classes. The eukaryotic nitrate reductases are found in plants, algae and fungi, and are involved in assimilation of nitrate. They are composed of two identical subunits, and contain a MoO2(OH)-molybdopterin cofactor and an FAD prosthetic group. In general, plant enzymes prefer NADH as the electron donor (E.C. 1.7.1.1) and fungal enzymes prefer NADPH (E.C. 1.7.1.3), although some enzymes were reported to accept either of these compounds (E.C. 1.7.1.2) [PMID 14209328]. Example for eukaryotic enzymes include the nitrate reductase from Arabidopsis thaliana and the assimilatory nitrate reductase (NADPH) from Neurospora crassa. Nitrite is transported into the chloroplast, where it is reduced to ammonia by nitrite reductase (NiR). The final step of the pathway is the incorporation of ammonia into glutamine by glutamine synthetase.
